Pathway: tRNA-queuosine biosynthesis
Organism: Streptococcus thermophilus (strain CNRZ 1066)

Class: tRNA modification

Member: S-adenosylmethionine:tRNA ribosyltransferase-isomerase, gene queA (str0540), UniProt Q5M0W1, EC 2.4.99.17
  7-aminomethyl-7-carbaguanosine(34) in tRNA + S-adenosyl-L-methionine = epoxyqueuosine(34) in tRNA + adenine + L-methionine + 2 H(+) [RHEA:32155]
  Location: Cytoplasm
  Evidence for the pathway: by sequence model
Member: NADPH-dependent 7-cyano-7-deazaguanine reductase, gene queF (str0828), UniProt Q5M061, EC 1.7.1.13
  7-aminomethyl-7-carbaguanine + 2 NADP(+) = 7-cyano-7-carbaguanine + 2 NADPH + 3 H(+) [RHEA:13409]
  Location: Cytoplasm
  Evidence for the pathway: by sequence model
Member: Queuine tRNA-ribosyltransferase, gene tgt (str1806), UniProt Q5LY05, EC 2.4.2.29
  7-aminomethyl-7-carbaguanine + guanosine(34) in tRNA = 7-aminomethyl-7-carbaguanosine(34) in tRNA + guanine [RHEA:24104]
  Cofactors: Zn(2+)
  Evidence for the pathway: by sequence model
